ARHGEF1 (Homo sapiens): relations recorded in PhosphoSitePlus

ARHGEF1 has its phosphorylation controlled by JAK2 [PMID 20098430]; PRKCA [PMID 21473788, 32881857].